CRK-CRKL-PDGFRA-RAPGEF1 complex
Homo sapiens, CORUM

CrkI and CrkII are splice variants of the Crk gene, only variant CrkII has been identified as component of the complex.

Synonyms: CRKL-PDGFRA-CRK-RAPGEF1 complex
Functions: intracellular signal transduction
Cell line: HeLa cells
Purification: affinity chromatography technology
Reference: PMID 9546424

Subunits (4):
- CRKL (CRK like proto-oncogene, adaptor protein): Crk-like protein
- CRK (CRK proto-oncogene, adaptor protein): Adapter molecule crk
- PDGFRA (platelet derived growth factor receptor alpha): Platelet-derived growth factor receptor alpha
- RAPGEF1 (Rap guanine nucleotide exchange factor 1): Rap guanine nucleotide exchange factor 1
